5-O-methyl-(E)-resveratrol 3-O-beta-D-glucopyranoside
Rattus norvegicus, Comparative Toxicogenomics Database, MeSH C498131

Interactions in context:
- 5-O-methyl-(E)-resveratrol 3-O-beta-D-glucopyranoside inhibits the reaction [Hydrogen Peroxide results in decreased activity of GSR protein] (PMID 15884857)
